mannosyltransferase
KEGG ortholog K13000
Symbol: wbyJ
EC: 2.4.1.-

Functional classification:
- KEGG Orthology (KO) > Brite Hierarchies > Protein families: metabolism > Lipopolysaccharide biosynthesis proteins
- Lipopolysaccharide biosynthesis proteins > O-antigen repeat unit

Cross-references:
- COG: COG0438
- CAZy: GT4

References:
- Skurnik M et al. Characterization of the O-antigen gene clusters of Yersinia pseudotuberculosis and the cryptic O-antigen gene cluster of Yersinia pestis shows that the plague bacillus is most closely related to and has evolved from Y. pseudotuberculosis serotype O:1b. Mol Microbiol 37:316-30 (2000) doi:10.1046/j.1365-2958.2000.01993.x
